# GDNF-GFRA1-RET complex

Organism: Homo sapiens
Source: CORUM
Cell line: HEK293T cells
Purification: anti bait coimmunoprecipitation; cross-linking study
Reference: PMID 8674117

GDNF dimer interacts with two GFRA1 proteins to form a complex that interacts with two RET receptors forming a hexameric complex that consists of two receptors (RET), two co-receptors (GFRA1), and a ligand dimer (GDNF) (PMID: 29284153).

Subunits (3):
- GFRA1 (GDNF family receptor alpha 1): GDNF family receptor alpha-1
- GDNF (glial cell derived neurotrophic factor): Glial cell line-derived neurotrophic factor
- RET (ret proto-oncogene): Proto-oncogene tyrosine-protein kinase receptor Ret

Synonyms: GDNF-GFRalpha1-RET complex
Functions: protein tyrosine kinase activity; nervous system development; glial cell-derived neurotrophic factor receptor signaling pathway; signaling receptor activity
